Ortholog: alpha-1,4-N-acetylglucosaminyltransferase EXTL2
KEGG ortholog K02369
Symbol: EXTL2
EC: 2.4.1.223

Reactions catalysed:
  UDP-N-acetyl-D-glucosamine + G00157 <=> UDP + G00162 (R05930)

Pathways:
  Glycosaminoglycan biosynthesis - heparan sulfate / heparin (map00534)
  Metabolic pathways (map01100)

Modules:
  Glycosaminoglycan biosynthesis, heparan sulfate backbone (M00059)

Functional classification:
  KEGG Orthology (KO) > Brite Hierarchies > Protein families: metabolism > Glycosyltransferases
  Enzymes > 2. Transferases > 2.4  Glycosyltransferases > 2.4.1  Hexosyltransferases > 2.4.1.223  glucuronosyl-galactosyl-proteoglycan 4-alpha-N-acetylglucosaminyltransferase
  Glycosyltransferases > Glycan extension > O-Glycan
  Glycosyltransferase reactions [br08203.html] > N-Acetylglucosaminyltransferase reactions

Genes in model organisms:
  Homo sapiens (human): EXTL2
  Mus musculus (house mouse): Extl2
  Rattus norvegicus (rat): Extl2
  Danio rerio (zebrafish): extl2

Cross-references:
  GO: 0001888
  CAZy: GT64

References:
  Kitagawa H et al. The tumor suppressor EXT-like gene EXTL2 encodes an alpha1, 4-N-acetylhexosaminyltransferase that transfers N-acetylgalactosamine and N-acetylglucosamine to the common glycosaminoglycan-protein linkage region. The key enzyme for the chain initiation of heparan sulfate. J Biol Chem 274:13933-7 (1999) doi:10.1074/jbc.274.20.13933
